(Gal)3 (GlcNAc)6 (LFuc)1 (Man)3
KEGG glycan G00674

Properties:
  Mass: 2356.2
  Composition: (Gal)3 (GlcNAc)6 (LFuc)1 (Man)3
